3,6-dihydroxy-7-fluorocholanoic acid
Rattus norvegicus, Comparative Toxicogenomics Database, MeSH C513118

Interactions in context:
- 3,6-dihydroxy-7-fluorocholanoic acid inhibits the reaction [Ethinyl Estradiol results in decreased expression of CYP7A1 mRNA] (PMID 16487557)
- [Ethinyl Estradiol co-treated with 3,6-dihydroxy-7-fluorocholanoic acid] results in increased expression of CYP8B mRNA (PMID 16487557)
- 3,6-dihydroxy-7-fluorocholanoic acid inhibits the reaction [Ethinyl Estradiol results in decreased expression of SLC10A1 mRNA] (PMID 16487557)
